Organism: Escherichia coli (strain K12)

Member: Glycogen debranching enzyme, gene glgX (b3431), UniProt P15067, EC 3.2.1.196
  Hydrolysis of (1->6)-alpha-D-glucosidic linkages to branches with degrees of polymerization of three or four glucose residues in limit dextrin. PMID:15687211, PMID:779849, PMID:8576033
  Regulation: Inhibited by iodoacetate, p-chloromercuribenzoate, HgCl(2), cupric sulfate and ammonium sulfate.
  Function: Removes maltotriose and maltotetraose chains that are attached by 1,6-alpha-linkage to the limit dextrin main chain, generating a debranched limit dextrin. Shows only very little activity with native glycogen.
  Evidence for the pathway: experimental (PMID:15687211, PMID:779849)

Pathway: glycogen degradation (glycan degradation) in Escherichia coli (strain K12).
